Reaction: acetyl-CoA + N-acetyl-alpha-neuraminate = N-acetyl-4-O-acetylneuraminate + CoA
Mass and charge balanced.
Compounds:
- acetyl-CoA (MNXM1104266; chebi:57288), C23H34N7O17P3S, charge -4, SMILES CC(=O)SCCNC(=O)CCNC(=O)[C@H](O)C(C)(C)COP(=O)([O-])OP(=O)([O-])OC[C@H]1O[C@@H](N2C=NC3=C2N=CN=C3N)[C@H](O)[C@@H]1OP(=O)([O-])[O-]
- N-acetyl-alpha-neuraminate (MNXM1106048; chebi:58770), C11H18NO9, charge -1, SMILES CC(=O)N[C@H]1[C@H]([C@H](O)[C@H](O)CO)O[C@@](O)(C(=O)[O-])C[C@@H]1O
- N-acetyl-4-O-acetylneuraminate (MNXM1368899; chebi:29006), C13H20NO10, charge -1, SMILES CC(=O)N[C@H]1[C@H]([C@H](O)[C@H](O)CO)OC(O)(C(=O)[O-])C[C@@H]1OC(C)=O
- CoA (MNXM727276; chebi:57287), C21H32N7O16P3S, charge -4, SMILES CC(C)(COP(=O)([O-])OP(=O)([O-])OC[C@H]1O[C@@H](N2C=NC3=C2N=CN=C3N)[C@H](O)[C@@H]1OP(=O)([O-])[O-])[C@@H](O)C(=O)NCCC(=O)NCCS

The same reaction in each source database:
- ModelSEED: Acetyl-CoA + N-Acetyl-alpha-neuraminate = CoA + N-Acetyl-4-O-acetylneuraminate

Names: Acetyl-CoA:N-acetylneuraminate 4-O-acetyltransferase; R01806; N-acetylneuraminate 4-O-acetyltransferase
EC numbers: 2.3.1.44 (N-acetylneuraminate 4-O-acetyltransferase)
Source identifiers: ModelSEED rxn15258
MetaNetX MNXR173248
